Ingenuity pathway analysis identified a network of genes down regulated in response to 60 minutes of ischemia in aged mouse liver
Age-Related Decrease in Proteasome Expression Contributes to Defective NF-κB Activation during Hepatic Ischemia/Reperfusion. Nadine Huber, et al. Hepatology. ;49(5):1718-1728. PMC2695826, F1

Ingenuity pathway analysis identified a network of genes down regulated in response to 60 minutes of ischemia in aged mouse liver. The network is displayed graphically as nodes (genes/gene products) and edges (the biological relationships between the nodes). Different shapes of nodes represent the functional class of the gene product. Edges describe the nature of the relationship between the nodes. A total of 17 differentially expressed focus genes involved in the proteasome pathway are identified: proteasome subunit, alpha type (PSMA) 1, 2, 4, 5, and 7; proteasome 26S subunit, ATPase (PSMC) 1,2,4,5, and 6; proteasome 26S subunit, non-ATPase (PSMD) 2, 4, 6, 7, 11, and 12; and phosducin-like (PDCL).

Candidate Homo sapiens genes, from OCR of the figure and alias matching: XRN2, ATF2, FUBP1, CCNH
Candidate Mus musculus genes, from OCR of the figure and alias matching: Prot, Xrn2, Atf2, Fubp1, Ccnh
